UMP biosynthesis via de novo pathway in Escherichia coli O45:K1 (strain S88 / ExPEC)

Class: Pyrimidine metabolism

Sub-pathway: (S)-dihydroorotate from bicarbonate
Step 2 of 3: Aspartate carbamoyltransferase catalytic subunit, gene pyrB (ECS88_4835), UniProt B7MLQ3, EC 2.1.3.2
  carbamoyl phosphate + L-aspartate = N-carbamoyl-L-aspartate + phosphate + H(+) [RHEA:20013]
  Function: Catalyzes the condensation of carbamoyl phosphate and aspartate to form carbamoyl aspartate and inorganic phosphate, the committed step in the de novo pyrimidine nucleotide biosynthesis pathway.
  Evidence for the pathway: by sequence model
Step 3 of 3: Dihydroorotase, gene pyrC (ECS88_1076), UniProt B7MIK3, EC 3.5.2.3
  (S)-dihydroorotate + H2O = N-carbamoyl-L-aspartate + H(+) [RHEA:24296]
  Cofactors: Zn(2+)
  Evidence for the pathway: by sequence model

Sub-pathway: orotate from (S)-dihydroorotate (quinone route)
Step 1 of 1: Dihydroorotate dehydrogenase (quinone), gene pyrD (ECS88_0966), UniProt B7MHP7, EC 1.3.5.2
  (S)-dihydroorotate + a quinone = orotate + a quinol [RHEA:30187]
  Cofactors: FMN
  Location: Cell membrane; Peripheral membrane protein
  Function: Catalyzes the conversion of dihydroorotate to orotate with quinone as electron acceptor.
  Evidence for the pathway: by sequence model

Sub-pathway: UMP from orotate
Step 1 of 2: Orotate phosphoribosyltransferase, gene pyrE (ECS88_4056), UniProt B7MFK3, EC 2.4.2.10
  orotidine 5'-phosphate + diphosphate = orotate + 5-phospho-alpha-D-ribose 1-diphosphate [RHEA:10380]
  Cofactors: Mg(2+)
  Evidence for the pathway: by sequence model
Step 2 of 2: Orotidine 5'-phosphate decarboxylase, gene pyrF (ECS88_1422), UniProt B7MLV7, EC 4.1.1.23
  orotidine 5'-phosphate + H(+) = UMP + CO2 [RHEA:11596]
  Function: Catalyzes the decarboxylation of orotidine 5'-monophosphate (OMP) to uridine 5'-monophosphate (UMP).
  Evidence for the pathway: by sequence model
